Sh3gl2 (SH3 domain containing GRB2 like 2, endophilin A1)
Rattus norvegicus, PhosphoSitePlus regulatory sites

Protein type: Adaptor/scaffold; Membrane protein, peripheral; Vesicle
UniProt: O35179

Modified sites with a known effect (1):
- S75 phosphorylation: LSMINTMsKIRGQEK | domain BAR | process: endocytosis, altered | note: Vesicle and membrane formation. Phosphomimetic modification at S75 inhibits stable tubulation by shifting the insert region to shallower depths within the lipid bilayer. | PMID 24778241
